Benomyl
Xenopus laevis, Comparative Toxicogenomics Database, MeSH D001542

Benomyl results in decreased expression of protein:
- NCAM (PMID 14502586)
